Organism: Serratia marcescens

Sub-pathway: L-threonine from L-aspartate
Step 1 of 5: Bifunctional aspartokinase/homoserine dehydrogenase 1, gene thrA, UniProt P27725, EC 2.7.2.4, 1.1.1.3
  L-aspartate 4-semialdehyde + NADPH + H(+) => L-homoserine + NADP(+) [RHEA:15761]
  L-aspartate 4-semialdehyde + NADH + H(+) => L-homoserine + NAD(+) [RHEA:15757]
  L-aspartate + ATP => 4-phospho-L-aspartate + ADP [RHEA:23776]
  Cofactors: a metal cation
  Regulation: The enzyme activities are regulated allosterically by L-threonine.
  Evidence for the pathway: by similarity
Step 3 of 5: Bifunctional aspartokinase/homoserine dehydrogenase 1, gene thrA, UniProt P27725, EC 2.7.2.4, 1.1.1.3
  L-aspartate 4-semialdehyde + NADPH + H(+) => L-homoserine + NADP(+) [RHEA:15761]
  L-aspartate 4-semialdehyde + NADH + H(+) => L-homoserine + NAD(+) [RHEA:15757]
  L-aspartate + ATP => 4-phospho-L-aspartate + ADP [RHEA:23776]
  Cofactors: a metal cation
  Regulation: The enzyme activities are regulated allosterically by L-threonine.
  Function: Bifunctional aspartate kinase and homoserine dehydrogenase that catalyzes the first and the third steps toward the synthesis of lysine, methionine and threonine from aspartate.
  Evidence for the pathway: by similarity
Step 4 of 5: Homoserine kinase, gene thrB, UniProt P27722, EC 2.7.1.39
  L-homoserine + ATP = O-phospho-L-homoserine + ADP + H(+) [RHEA:13985]
  Location: Cytoplasm
  Function: Catalyzes the ATP-dependent phosphorylation of L-homoserine to L-homoserine phosphate.
Step 5 of 5: Threonine synthase, gene thrC, UniProt P27735, EC 4.2.3.1
  O-phospho-L-homoserine + H2O = L-threonine + phosphate [RHEA:10840]
  Cofactors: pyridoxal 5'-phosphate
  Function: Catalyzes the gamma-elimination of phosphate from L-phosphohomoserine and the beta-addition of water to produce L-threonine.

Pathway: L-threonine biosynthesis (amino-acid biosynthesis) in Serratia marcescens.
